Organism: Homo sapiens
Source: OmniPath curated transcription factor targets

Targets, with the resources that list them (1):
- MMP1 (matrix metallopeptidase 1): CollecTRI, DoRothEA, ExTRI, TRRUST; PMID 12370286

Transcription factor: ZNF410 (zinc finger protein 410)
